# hsa-miR-5195-5p

Organism: Mus musculus
Source: miRTarBase
Content: experimentally tested microRNA to target interactions; genes are those of the organism named

Weak evidence from HITS-CLIP聽, PMID 24038734 (3):
- Donson (downstream neighbor of SON)
- Evi2a (ecotropic viral integration site 2a)
- Fasl (Fas ligand)
